Target: hsa-miR-361-5p
Organism: Homo sapiens
Identifier: MIMAT0000703

Regulation collected from pathway and interaction resources:
BCL6 (B-cell lymphoma 6 protein) represses transcription of hsa-miR-361-5p [TransmiR; PMID 23166356]
GATA1 (Erythroid transcription factor) induces transcription of hsa-miR-361-5p [TransmiR; PMID 23420868]
HIF1A (Hypoxia-inducible factor 1-alpha) represses transcription of hsa-miR-361-5p [TransmiR; PMID 23128854]
SSTR2 (Somatostatin receptor type 2) regulates transcription of hsa-miR-361-5p [TransmiR; PMID 23128854]